Disorders of Mitochondrial Homeostatis, Dynamics, Protein Import, and Quality Control (SBML model, repository wikipathways/sr24-curation)

Publication: PMID 9783642403361

This pathway lists several genes involved in mechanisms involved in disorders of mitochondrial homeostatis, dynamics, protein import, and quality control. This pathway was inspired by Figure 46.1 of Edition 5, Chapter 46 of the book of Blau (ISBN 9783030677268).
[Label:e25cb] Label cannot be part of reaction. Tranforming to Unknown [Label:b3f93] Label cannot be part of reaction. Tranforming to Unknown [:e8886] Shape can not be part of reaction. Tranforming to Unknown [:f5620] Shape can not be part of reaction. Tranforming to Unknown

Compartments: comp_0 (size 1); default (size 1)

Species
- AFG3L2: symbol species_0; in default; initial 0; Ensembl ENSG00000141385
- CLPP: symbol species_1; in default; initial 0; Ensembl ENSG00000125656
- TIMM8A: symbol species_2; in default; initial 0; Ensembl ENSG00000126953
- MFN2: symbol species_3; in default; initial 0; Ensembl ENSG00000116688
- AGK: symbol species_4; in default; initial 0; Ensembl ENSG00000006530
- SACS?: symbol species_5; in default; initial 0
- SFXN4: symbol species_6; in default; initial 0; Ensembl ENSG00000183605
- PPA2: symbol species_7; in default; initial 0; Ensembl ENSG00000138777
- TRAK1: symbol species_8; in default; initial 0; Ensembl ENSG00000182606
- PRKN: symbol species_9; in default; initial 0; Ensembl ENSG00000185345
- MICU1: symbol species_10; in default; initial 0; Ensembl ENSG00000107745
- TXN2: symbol species_11; in default; initial 0; Ensembl ENSG00000100348
- PITRM1: symbol species_12; in default; initial 0; Ensembl ENSG00000107959
- DNM1L: symbol species_13; in default; initial 0; Ensembl ENSG00000087470
- C1QBP: symbol species_14; in default; initial 0; Ensembl ENSG00000108561
- YME1L1: symbol species_15; in default; initial 0; Ensembl ENSG00000136758
- TIMMDC1: symbol species_16; in default; initial 0; Ensembl ENSG00000113845
- Mitochondrial
dysfunction: symbol species_17; in default; initial 0
- PAM16: symbol species_18; in default; initial 0; Ensembl ENSG00000217930
- OPA1: symbol species_19; in default; initial 0; Ensembl ENSG00000198836
- STAT2: symbol species_20; in default; initial 0; Ensembl ENSG00000170581
- MSTO1?: symbol species_21; in default; initial 0
- AIFM1: symbol species_22; in default; initial 0; Ensembl ENSG00000156709
- species_23 [default]: initial 0
- GDAP1L1: symbol species_24; in default; initial 0; hgnc GDAP1L1
- MFF: symbol species_25; in default; initial 0; Ensembl ENSG00000168958
- DNAJC19: symbol species_26; in default; initial 0; Ensembl ENSG00000205981
- HTRA2: symbol species_27; in default; initial 0; Ensembl ENSG00000115317
- CLPB: symbol species_28; in default; initial 0; Ensembl ENSG00000162129
- TXNRD2: symbol species_29; in default; initial 0; Ensembl ENSG00000184470
- HSPD1: symbol species_30; in default; initial 0; Ensembl ENSG00000144381
- SLC25A46: symbol species_31; in default; initial 0; Ensembl ENSG00000164209
- LONP1: symbol species_32; in default; initial 0
- PINK1: symbol species_33; in default; initial 0; Ensembl ENSG00000158828
- OPA3?: symbol species_34; in default; initial 0
- Mitophagy: symbol species_35; in default; initial 0
- XNPEP3 : symbol species_36; in default; initial 0
- PMPCB: symbol species_37; in default; initial 0; Ensembl ENSG00000105819
- PMPCA: symbol species_38; in default; initial 0; Ensembl ENSG00000165688
- MICOS13: symbol species_39; in default; initial 0; Ensembl ENSG00000174917
- HSPA9: symbol species_40; in default; initial 0; Ensembl ENSG00000113013
- MIPEP: symbol species_41; in default; initial 0; Ensembl ENSG00000027001
- Degradation: symbol species_42; in default; initial 0
- GFER: symbol species_43; in default; initial 0; hgnc GFER
- TIMM50: symbol species_44; in default; initial 0; Ensembl ENSG00000105197
- ATAD3A: symbol species_45; in default; initial 0; Ensembl ENSG00000197785
- species_46 [comp_0]: initial 0
- SPG7: symbol species_47; in default; initial 0; Ensembl ENSG00000197912

Reactions
1. id33357481 (biochemical reaction): species_23 [default] => species_46 [comp_0]
2. id25823 (biochemical reaction): Mitochondrial
dysfunction => Mitophagy
3. id25822 (biochemical reaction): species_46 [comp_0] => Degradation